Organism: Homo sapiens

Regulation collected from pathway and interaction resources:
1. AR (Androgen receptor) regulates transcription of [this gene product] [HTRIdb; PMID 20610535]

Intercellular roles and location: intracellular

Target: ALDH1B1
Identifier: P30837
Protein name: Aldehyde dehydrogenase family 1 member B1, mitochondrial